1-deoxy-D-xylulose 5-phosphate biosynthesis in Anaeromyxobacter dehalogenans (strain 2CP-C)

Class: Metabolic intermediate biosynthesis

Sub-pathway: 1-deoxy-D-xylulose 5-phosphate from D-glyceraldehyde 3-phosphate and pyruvate
Step 1 of 1: 1-deoxy-D-xylulose-5-phosphate synthase, gene dxs (Adeh_1097), UniProt Q2IPZ2, EC 2.2.1.7
  D-glyceraldehyde 3-phosphate + pyruvate + H(+) = 1-deoxy-D-xylulose 5-phosphate + CO2 [RHEA:12605]
  Cofactors: Mg(2+), thiamine diphosphate
  Evidence for the pathway: by sequence model
